Reactions and enzymes of one metabolic pathway
- N-acetylglucosamine-6-phosphate deacetylase (EC 3.5.1.25) [Homo sapiens AMDHD2; Mus musculus Amdhd2; Escherichia coli K-12 nagA; Bacillus subtilis subsp. subtilis str. 168 nagA]: N-acetyl-D-glucosamine 6-phosphate + H2O = D-glucosamine 6-phosphate + acetate
   note: natural substrates
   ids: KEGG R02059; MetaCyc NAG6PDEACET-RXN; SABIO-RK 2076; BRENDA BR26100
- glucosamine-6-phosphate deaminase (EC 3.5.99.6) [Homo sapiens GNPDA1, GNPDA2; Mus musculus Gnpda1, Gnpda2; Escherichia coli K-12 nagB; Bacillus subtilis subsp. subtilis str. 168 gamA, nagB]: D-glucosamine 6-phosphate + H2O = D-fructose 6-phosphate + NH3
   note: natural substrates
   ids: KEGG R00765; MetaCyc GLUCOSAMINE-6-P-DEAMIN-RXN; SABIO-RK 34; BRENDA BS363214
Gene names in square brackets are Swiss-Prot proteins with that EC number.

Pathway: N-acetylglucosamine degradation I (MetaCyc pathway; reactions matched in BKMS-react)